Pathway figure: Schematic map of metabolic pathway involved in different regions of wheat grain endosperm grown under high nitrogen and low nitrogen conditions
Paper: Transcriptomic and Metabolomics Analysis of Different Endosperm Region under Nitrogen Treatments. Dongyun Ma, et al. Int J Mol Sci. 2019 Sep;20(17):4212. PMC6747615, F7
Candidate Homo sapiens genes, from OCR of the figure and alias matching: FOXO4, PAEP, FOXO3, FOXO1, FOXO6

Caption: Schematic map of metabolic pathway involved in different regions of wheat grain endosperm grown under high nitrogen and low nitrogen conditions. The 2 × 2 heat map represent normalized (log10) relative metabolites abundance at different regions of endosperm under high and low nitrogen treatment with red color for a higher abundance and green color for a lower abundance. HN-IE and HN-RE are samples from innermost endosperm region and the remaining endosperm region under high nitrogen treatment, respectively. LN-IE and LN-RE are samples from innermost endosperm region and the remaining endosperm region under low nitrogen treatment, respectively. Metabolite in black color represent identified metabolite in this study.
